Transport systems of one family in the Transporter Classification Database (β-Barrel Porins).

The Francisella siderophore transporter, FslE, of 509 aas and 1 N-terminal TMS plus several peaks of low hydrophobicity that are probably not TMSs. The protein may consist of β-strands in the outer membrane. It shows weak similarity with TC# 1.B.94.1.8, but this protein shows multiple repeat sequences. It is a member of the LbfU family.
  Example: FslE of Francisella tularensis (Q5NIP1) [Gram-negative Bacteria]
  Substrates: siderophore

FlxA-like family protein of 419 aas with 1 N-terminal TMS and a β-barrel structure.
  Example: FlxA-like protein of Cysteiniphilum bacterium

DUF3573 domain-containing protein of 468 aas with one N-terminal TMS.
  Example: DUF3573 protein of Francisellaceae bacterium

LbtU family siderophore porin of 417 aas with 1 N-terminal TMS.
  Example: LbtU of Thiotrichales bacterium

LbtU family siderophore porin of 511 aas and 1 N-terminal TMS.
  Example: LbtU of Methylococcales bacterium

Name of this entry: The LbfU Siderophore Porin (LSP) Family (TC 1.B.166).